Pathway figure: Insight into the Metabolic Profiles of Pb(II) Removing Microorganisms
Paper: Insight into the Metabolic Profiles of Pb(II) Removing Microorganisms. Carla Cilliers, et al. Molecules. 2021 Jul;26(13):4008. PMC8271443, F7

Caption: Catabolic pathway for indoleacrylic acid degradation, enzyme activities are 1: indolelactate dehydratase; 2: indolelactate dehydrogenase; 3: aromatic amino acid aminotransferase; 4: tryptophanase [].
